Ponce-de-Léon2013 - Genome scale metabolic model for Blattabacterium cuenoti (iMP240) (BioModels MODEL1311070000): Putative Transporters
Organism: Blattabacterium cuenoti
1 reaction.

reaction | equation | compartment | EC | gene rule | PMID
ALAt2r: L-alanine reversible transport via proton symport | L-Alanine_C3H7NO2 [extraorganism] + H+_H [extraorganism] <=> L-Alanine_C3H7NO2 [cytosol] + H+_H [cytosol] | several | - | - | -